MNXR170376: reaction in the MetaNetX namespace

Reaction: hexan-3-one (MNXM18357) + H(+) (MNXM1) + O2 (MNXM735438) + NADPH (MNXM738702) = NADP(+) (MNXM5) + propyl propanoate (MNXM99935) + H2O (WATER)
Mass and charge balanced.
Compounds:
- hexan-3-one (MNXM18357; chebi:89891), C6H12O, charge 0, SMILES CCCC(=O)CC
- H(+) (MNXM1; mnx:PROTON), H, charge 1, SMILES [H+]
- O2 (MNXM735438; chebi:15379), O2, charge 0, SMILES O=O
- NADPH (MNXM738702; chebi:57783), C21H26N7O17P3, charge -4, SMILES NC(=O)C1=CN([C@@H]2O[C@H](COP(=O)([O-])OP(=O)([O-])OC[C@H]3O[C@@H](N4C=NC5=C4N=CN=C5N)[C@H](OP(=O)([O-])[O-])[C@@H]3O)[C@@H](O)[C@H]2O)C=CC1
- NADP(+) (MNXM5; chebi:58349), C21H25N7O17P3, charge -3, SMILES NC(=O)C1=CC=C[N+]([C@@H]2O[C@H](COP(=O)([O-])OP(=O)([O-])OC[C@H]3O[C@@H](N4C=NC5=C4N=CN=C5N)[C@H](OP(=O)([O-])[O-])[C@@H]3O)[C@@H](O)[C@H]2O)=C1
- propyl propanoate (MNXM99935; chebi:89828), C6H12O2, charge 0, SMILES CCCOC(=O)CC
- H2O (WATER; mnx:WATER), H2O, charge 0, SMILES [H]O[H]

The same reaction in each source database:
- Rhea 54848: hexan-3-one + NADPH + O2 + H(+) = propyl propanoate + NADP(+) + H2O
